L-methionine biosynthesis via de novo pathway in Leptospira borgpetersenii serovar Hardjo-bovis (strain L550)

Class: Amino-acid biosynthesis

Sub-pathway: O-acetyl-L-homoserine from L-homoserine
Step 1 of 1: Homoserine O-acetyltransferase, gene metXA (LBL_1340), UniProt Q052B3, EC 2.3.1.31
  L-homoserine + acetyl-CoA = O-acetyl-L-homoserine + CoA [RHEA:13701]
  Location: Cytoplasm
  Evidence for the pathway: by sequence model
